Ctnnbl1 (MGI:MGI:1913892)
GO-CAM causal activity model. Organism: Mus musculus.

Annotated activities:
- Ctnnbl1 acts causally upstream of or within apoptotic process [sequence orthology: PMID 12659813]
- Ctnnbl1 has protein binding; input Tcf7l2 [physical interaction: PMID 9488439]
- Ctnnbl1 has protein binding; input Tcf7l1 [physical interaction: PMID 9488439]
Other statements:
- Ctnnbl1 (located in nucleus) [sequence orthology: PMID 12659813]